# neuropeptide W-23
Type: peptide

Targets:
- NPBW1 receptor [NPBWR1] (agonist, full agonist; pIC50 10.0; human; PMID 12130646)
- NPBW2 receptor [NPBWR2] (agonist, full agonist; pIC50 9.6; human; PMID 12401809)